EC 3.4.21.73: u-Plasminogen activator (BRENDA) (part 5 of 7)
Reaction: Specific cleavage of Arg-/-Val bond in plasminogen to form plasmin

Zhu, Y.; Cheng, Z.; Dai, H.; Hu, L. The relationship between urokinase plasminogen activator/plasminogen activator inhibitor type-1 expression in myoma/myometrium and mechanism of uterine artery occlusion by laparoscopy for uterine myoma treatment (2009), Blood Coagul. Fibrinolysis, 20, 565-570.
Organisms: Homo sapiens
Inhibitors (-): plasminogen activator inhibitor type-1 (i.e. PAI type-1, the endogenous inhibitor expression is higher in myometrium than in myoma in the uterus myomatosus, overview)
Source tissue: uterine myoma cell; uterine myometrium
Names used: uPA; Urokinase plasminogen activator

Sisson, T.H.; Nguyen, M.H.; Yu, B.; Novak, M.L.; Simon, R.H.; Koh, T.J. Urokinase-type plasminogen activator increases hepatocyte growth factor activity required for skeletal muscle regeneration (2009), Blood, 114, 5052-5061.
Organisms: Mus musculus, Mus musculus C57BL/6
Protein: C57BL/6 mice [Mus musculus, Mus musculus C57BL/6]
Natural substrates and products: pro-hepatic growth factor + H2O -> mature hepatic growth factor + ? (uPA activates the hepatic growth factor from its inactive single-chain form to the active alpha-chain form) [Mus musculus, Mus musculus C57BL/6]
Inhibitors (-): PAI-1 (a proteolytic inhibitor of uPA, blocks the increase in proliferation of myoblasts induced by uPA) [Mus musculus]
Function: physiological function (the plasminogen system plays a crucial role in the repair of a variety of tissues, including skeletal muscle. uPA promotes muscle regeneration by activating hepatocyte growth factor, which, in turn, stimulates proliferation of myoblasts required for regeneration. uPA promotes myoblast proliferation in vitro through its proteolytic activity) [Mus musculus]
Source tissue: myoblast [Mus musculus]; skeletal muscle [Mus musculus]
Variants: mice deficient in uPA show markedly reduced hepatocyte growth factor levels and c-met activation after muscle damage, associated with decreased cell proliferation, myoblast accumulation, and new muscle fiber formation, phenotype, overview. On the other hand, hepatocyte growth factor activity is enhanced at early time points in enzyme inhibitor-deficient PAI-1-/- mice compared with wild-type mice, and the PAI-1-/- animals exhibit accelerated muscle fiber regeneration. Administration of exogenous uPA rescues hepatocyte growth factor levels and muscle regeneration in uPA-/- mice [Mus musculus]
Names used: uPA [Mus musculus]; Urokinase-type plasminogen activator [Mus musculus]

Ulisse, S.; Baldini, E.; Mottolese, M.; Sentinelli, S.; Gargiulo, P.; Brancato, V.; Sorrenti, S.; Di Benedetto, A.; De Antoni, E.; DArmiento, M. Increased expression of urokinase plasminogen activator and its cognate receptor in human seminomas (2010), BMC Cancer, 10, 151.
Organisms: Homo sapiens
Natural substrates and products: plasminogen + H2O -> plasmin + ?
Inhibitors (-): plasminogen activator inhibitor-1 (PAI-1); plasminogen activator inhibitor-2 (PAI-2)
Function: malfunction (the urokinase plasminogen activating system is implicated in neoplastic progression and high tissue levels of uPAS components correlate with a poor prognosis in different human cancers)
Localisation: extracellular (the enzyme is secreted by cell culture of the breast cancer cell line MDA-MB-231)
Source tissue: MDA-MB-231 cell (a breast cancer cell line); quantitative and immunuhistochemic analysis of the urokinase plasminogen activator, its cognate receptor uPAR and the uPA inhibitors PAI-1 and PAI-2 in normal human testis and seminomas, overview; seminoma cell; testis
pH optimum: 7.4 (assay at)
Temperature optimum: 37 °C (assay at)
Names used: uPA; Urokinase; Urokinase plasminogen activator

Stewart, C.E.; Sayers, I. Characterisation of urokinase plasminogen activator receptor variants in human airway and peripheral cells (2009), BMC Mol. Biol., 10, 75.
Organisms: Homo sapiens
Function: uPAR is a key receptor involved in the formation of the serine protease plasmin by interacting with uPA and has been implicated in many physiological processes including proliferation and migration, determination of key regulatory regions and splice variants of UPAR, of multiple forms of uPAR, overview
Source tissue: bronchial epithelium; lung; smooth muscle cell (airway)
Names used: uPA; Urokinase plasminogen activator

Killeen, S.D.; Wang, J.H.; Andrews, E.J.; Redmond, H.P. Bacterial endotoxin enhances colorectal cancer cell adhesion and invasion through TLR-4 and NF-kappaB-dependent activation of the urokinase plasminogen activator system (2009), Br. J. Cancer, 100, 1589-1602.
Organisms: Homo sapiens
Natural substrates and products: plasminogen + H2O -> plasmin + ?
Inhibitors (-): amiloride (a selective u-PA inhibitor); WXC-340 (a selective u-PA inhibitor)
Function: malfunction (inhibition of u-PAR and u-PA attenuates lipopolysaccharid-mediated tumour cell adhesion and invasion); lipopolysaccharide promotes tumour cell ECM adhesion and invasion through activation of the u-PA system in a TLR-4- and NF-kappaB-dependent manner, overview
Expression: up-regulated (lipopolysaccharide induces u-PA expression. TLR-4 and NF-kappaB inhibition ameliorates LPS-enhanced u-PA and u-PAR expression, tumour cell vitronectin adhesion and ECM invasion)
Localisation: extracellular (the enzyme is secreted by cell cultures to the supernatant)
Source tissue: Caco-2 cell; colorectal cancer cell; SW-480 cell; SW-620 cell
Names used: u-PA; uPA; Urokinase plasminogen activator

Tkachuk, V.A.; Plekhanova, O.S.; Parfyonova, Y.V. Regulation of arterial remodeling and angiogenesis by urokinase-type plasminogen activator (2009), Can. J. Physiol. Pharmacol., 87, 231-251.
Organisms: Homo sapiens, Mus musculus, Rattus norvegicus
Natural substrates and products: uPA-uPAR complexes concentrate the plasmin production that provides extracellular matrix proteolysis, weakened cell-cell contact, and increased cell motility. The proteolytic mechanisms include uPA-induced plasmin generation at focal adhesion sites, which results in extracellular matrix degradation and thus facilitates the detachment of the cell's trailing edge. Plasmin inhibitors can suppress cell migration both in vitro, mechanisms by which uPA can regulate arterial remodeling, angiogenesis, and cell migration and proliferation after arterial injury, overview. Urokinase signaling, overview [Mus musculus, Homo sapiens, Rattus norvegicus]; plasminogen + H2O -> plasmin + ? (the uPA proteolytic domain specifically cleaves plasminogen and converts it into the serine protease plasmin with wide substrate specificity. Plasmin directly degrades fibrin, leading to thrombus dissolution and activating a number of matrix metalloproteinases) [Mus musculus, Homo sapiens, Rattus norvegicus]
Substrates and products: plasminogen + H2O -> plasmin + ? [Mus musculus, Homo sapiens, Rattus norvegicus]
Inhibitors (-): Thrombin hydrolysis provides the mechanism of proteolytic inactivation of uPA cleavage of the Arg156-Phe157 enzyme bond that does not exclude nonproteolytic functioning of such peptide forms [Homo sapiens]
Function: malfunction (a wide variety of disorders are associated with an imbalance in the plasminogen activator system, including inflammatory diseases, atherosclerosis, intimal hyperplasia, the response mechanism to vascular injury, and restenosis. uPA is implicated in the stimulation of angiogenesis, detailed overview) [Mus musculus, Homo sapiens, Rattus norvegicus]; physiological function (uPA is a multifunctional protein that in addition to its fibrinolytic and matrix degradation capabilities also affects growth factor bioavailability, cytokine modulation, receptor shedding, cell migration and proliferation, phenotypic modulation, protein expression, and cascade activation of proteases, inhibitors, receptors, and modulators. uPA is the crucial protein for neointimal growth and vascular remodeling. Mechanism of fibroblast-to-myofibroblast transformation induced by uPA. Detailed overview) [Mus musculus, Homo sapiens, Rattus norvegicus]
Localisation: extracellular (uPA is secreted by cells as a single-chain polypeptide) [Mus musculus, Homo sapiens, Rattus norvegicus]; the uPA receptor is concentrated in caveolae, special intrusions of the plasma membrane maintained by the membrane protein caveolin. Urokinase stabilizes the vitronectin-binding conformation of the uPAR and thus stimulates a vitronectin-dependent adhesion of some cells [Mus musculus, Homo sapiens, Rattus norvegicus]
Source tissue: carcinoma cell [Mus musculus, Homo sapiens, Rattus norvegicus]; epithelial cell [Mus musculus, Homo sapiens, Rattus norvegicus]; fibroblast [Mus musculus, Homo sapiens, Rattus norvegicus]; macrophage [Mus musculus, Homo sapiens, Rattus norvegicus]; monocyte [Mus musculus, Homo sapiens, Rattus norvegicus]; myofibroblast [Mus musculus, Homo sapiens, Rattus norvegicus]; smooth muscle cell [Mus musculus, Homo sapiens, Rattus norvegicus]; vascular endothelial cell [Mus musculus, Homo sapiens, Rattus norvegicus]
Post-translational modification: proteolytic modification (in the 2-chain urokinase, after cleavage of the single-chain proform, the polypeptide chains A and B, light and heavy chains, respectively, are connected by the Cys148-Cys279 disulfide bond. Thrombin hydrolysis provides the mechanism of proteolytic inactivation of uPA cleavage of the Arg156-Phe157 enzyme bond that does not exclude nonproteolytic functioning of such peptide forms) [Homo sapiens]
Subunits: x * 54000, single-chain proenzyme, SDS-PAGE [Homo sapiens]; the urokinase molecule consists of 3 structural domains: the N-terminal domain homologous to the epidermal growth factor-like domain, the kringle domain, and the C-terminal proteolytic domain, domain structure of proform and mature form of uPA, overview [Mus musculus, Homo sapiens, Rattus norvegicus]
Molecular weight: 54000 Da (x * 54000, single-chain proenzyme, SDS-PAGE) [Homo sapiens]
Names used: uPA [Mus musculus, Homo sapiens, Rattus norvegicus]; Urokinase-type plasminogen activator [Mus musculus, Homo sapiens, Rattus norvegicus]

Ports, M.O.; Nagle, R.B.; Pond, G.D.; Cress, A.E. Extracellular engagement of alpha6 integrin inhibited urokinase-type plasminogen activator-mediated cleavage and delayed human prostate bone metastasis (2009), Cancer Res., 69, 5007-5014.
Organisms: Homo sapiens
Natural substrates and products: alpha6 integrin + H2O -> ? (alpha6 integrin is present on prostate carcinoma escaping the gland via nerves. Urokinase-dependent cleavage of the laminin binding domain from the prostate tumor cell surface)
Substrates and products: alpha6 integrin + H2O -> ? (i.e. alpha6p)
Function: malfunction (uPA-dependent cleavage of alpha6integrin is involved in onset and progression of osseous metastases. Alpha6 integrin cleavage permits extravasation of human prostate cancer cells from circulation to bone and can be manipulated to prevent metastasis)
Source tissue: commercial preparation (single chain, activated urokinase); DU-145 cell; PC-3 cell; PC3-B1 cell; prostate cancer cell
pH optimum: 7.4 (assay at)
Temperature optimum: 37 °C (assay at)
Names used: uPA; Urokinase

Kim, T.S.; Kwon, E.H.; Kim, S.U.; Choi, H.S.; Lim, H.J.; Park, S.B.; Park, S.J.; Koo, D.B.; Park, C.K.; Lee, D.S. Activation and expression of urokinase-type plasminogen activator are modulated by freezing/thawing process through activation of redox signal pathway in primary porcine endometrial cells (2010), Cryobiology, 60, 211-216.
Organisms: Sus scrofa
Natural substrates and products: plasminogen + H2O -> plasmin + ?
Activators (+): increase of uPA activity and expression by freezing/thawing process in porcine uterus endometrial epithelium cells
Inhibitors (-): the MAP kinase inhibitors SP600125, a JNK inhibitor, and SB203580, a p38 inhibitor, do not inhibit uPA in frozen-thawed porcine uterus endometrial epithelium cells; PAI-1; PD98059 (the ERK MAP kinase inhibitor dramatically reduces the uPA expression in the frozen-thawed porcine uterus endometrial epithelium cells)
Function: plasminogen activators are serine proteases that are classified as either urokinase-type PA, uPA, or tissue-type PA, tPA, based on their molecular mass
Expression: down-regulated (in human endometrial cells, uPA and PAI-1 expression is regulated by steroid hormones such as estradiol, and progesterone. P4 suppresses uPA in epithelial cells and enhances inhibitor PAI-1 expression in both epithelial and stromal cells); up-regulated (increase of uPA activity and expression by freezing/thawing process in porcine uterus endometrial epithelium cells. Reactive oxygen species, that occur in high rates in response to the freezing-thawing stimulus, actively participate in the induction of uPA expression in frozen-thawed and in vitro-cultured cells)
Source tissue: endometrium (primary); epithelial cell (primary); uterine endometrium; uterus
Names used: uPA; urokinase-type PA

Cunningham, O.; Campion, S.; Perry, V.H.; Murray, C.; Sidenius, N.; Docagne, F.; Cunningham, C. Microglia and the urokinase plasminogen activator receptor/uPA system in innate brain inflammation (2009), Glia, 57, 1802-1814.
Organisms: Mus musculus, Mus musculus C57BL/6
Protein: C57BL/6 mice [Mus musculus, Mus musculus C57BL/6]
Natural substrates and products: plasminogen + H2O -> plasmin + ? [Mus musculus, Mus musculus C57BL/6]
Metals and ions: Ca2+ [Mus musculus]
Activators (+): uPA transcription and activity is only markedly increased during chronic neurodegeneration, not during acute intracerebral lipopolysaccharide-induced or acute kainate-induced neurodegeneration. Increase in total plasminogen activation with progression of prion disease is apparent in both soluble and membrane fractions [Mus musculus]
Inhibitors (-): plasminogen activator inhibitor 1 (i.e. PAI-1) [Mus musculus]
Function: malfunction (uPA transcription and activity is only markedly increased during chronic neurodegeneration, not during acute intracerebral lipopolysaccharide-induced or acute kainate-induced neurodegeneration. Increase in total plasminogen activation with progression of prion disease is apparent in both soluble and membrane fractions) [Mus musculus]; metabolism (involvement of the uPAR/uPA system in CNS function and pathology, overview) [Mus musculus]
Expression: up-regulated (uPA transcription and activity is only markedly increased during chronic neurodegeneration, not during acute intracerebral lipopolysaccharide-induced or acute kainate-induced neurodegeneration. Increase in total plasminogen activation with progression of prion disease is apparent in both soluble and membrane fractions) [Mus musculus]
Source tissue: brain (from ME7-infected mice) [Mus musculus]; microglia [Mus musculus]; the uPA receptor, a GPI-linked cell surface protein, occurs in macrophages infiltrating the central nervous system, and in the cerebrospinal fluid during a number of CNS pathologies [Mus musculus]
pH optimum: 7.6 (assay at) [Mus musculus]
Temperature optimum: 37 °C (assay at) [Mus musculus]
Cloning: quantitative uPA expression analysis [Mus musculus]
Names used: uPA [Mus musculus]; Urokinase plasminogen activator [Mus musculus]

Shih, Y.W.; Lee, Y.C.; Wu, P.F.; Lee, Y.B.; Chiang, T.A. Plumbagin inhibits invasion and migration of liver cancer HepG2 cells by decreasing productions of matrix metalloproteinase-2 and urokinase-plasminogen activator (2009), Hepatol. Res., 39, 998-1009.
Organisms: Homo sapiens
Natural substrates and products: plasminogen + H2O -> plasmin + ?
Substrates and products: plasminogen + H2O -> plasmin + ? (casein-plasminogen zymography assay method)
Inhibitors (-): Plumbagin (leads to uPA inhibition and downregulation, inhibits adhesion, migration and invasion in HepG2 cells)
Function: malfunction (uPA is involved in adhesion, migration and invasion of hepatic Hep-G2 cancer cells, inhibition and downregulation of uPA by plumbagin also leads to inhibition of adhesion, migration and invasion by plumbagin in HepG2 cells, overview)
Expression: up-regulated (plumbagin induces the enzyme expression in Hep-G2 cells, liver carcinoma cells, also inhibiting the invasion and migration of the cancer cells, overview)
Source tissue: Hep-G2 cell
Cloning: semiquantitative reverse transcription PCR expression analysis of uPA and uPAR, overview
Names used: urokinase-plasminogen activator

Minoo, P.; Baker, K.; Baumhoer, D.; Terracciano, L.; Lugli, A.; Zlobec, I. Urokinase-type plasminogen activator is a marker of aggressive phenotype and an independent prognostic factor in mismatch repair-proficient colorectal cancer (2010), Hum. Pathol., 41, 70-78.
Organisms: Homo sapiens
Source tissue: colorectal cancer cell (differences in uPA and uPAR expression and clinicopathologic features of patients with mismatch repair-proficient colorectal cancer, immunohistochemic tissue analysis, overview)
Application: diagnostics (urokinase-type plasminogen activator is a marker of aggressive phenotype and an independent prognostic factor in mismatch repair-proficient colorectal cancer, overview)
Names used: uPA; Urokinase-type plasminogen activator

Bae, K.B.; Jeong, Y.J.; Won, H.J.; Hong, K.H.; Choi, I.W.; Seo, S.K.; Park, S.G. A human monoclonal antibody scFv to urokinase plasminogen activator (2010), Hybridoma, 29, 147-152.
Organisms: Homo sapiens
Function: malfunction (urokinase plasminogen activator is related to tumor metastasis); development of specific monoclonal antibodies against uPA able to detect the enzyme in tumor cell surfaces, overview
Localisation: cell surface
Source tissue: HEp-3 cell; HT-1080 cell; no or poor expression of uPA in LS513 normal fibroblast
Names used: uPA; Urokinase plasminogen activator

Xue, A.; Xue, M.; Jackson, C.; Smith, R.C. Suppression of urokinase plasminogen activator receptor inhibits proliferation and migration of pancreatic adenocarcinoma cells via regulation of ERK/p38 signaling (2009), Int. J. Biochem. Cell Biol., 41, 1731-1738.
Organisms: Homo sapiens
Inhibitors (-): plasminogen activator inhibitor-2 (i.e. PAI-2)
Function: malfunction (pancreatic ductal adenocarcinoma, PDAC, expresses high levels of urokinase-type plasminogen activator, its receptor uPAR, and plasminogen activator inhibitor-2, which may play an important role in PDAC progression. Proliferation and migration of pancreatic adenocarcinoma cells via regulation of ERK/p38 signaling is inhibited by suppression of urokinase plasminogen activator receptor. Effects of uPAR in the uPA system on cancer cell development and progression, overview)
Expression: down-regulated (inhibitors of p-ERK and p-p38 downregulate uPA in CFPAN-1 and PANC-1 cells, but these inhibitors affect uPAR considerably more than uPA)
Source tissue: CFPAC-1 cell; PANC-1 cell; pancreatic adenocarcinoma cell
Variants: treatment with uPAR siRNA significantly increases the G0-G1 population by 27% in the CFPAC-1 cells and 20.4% in the PANC-1 cells, compared to control, PAI-2 or uPA siRNA, overview. uPA siRNA treatment reduces cell migration by approximately 25% for CFPAC-1 and 18% for PANC-1 cells. Transfection with PAI-2 siRNA has no effect on cell migration compared to non-silencing siRNA controls
Names used: uPA; Urokinase-type plasminogen activator

Zhou, H.; Tang, Y.; Liang, X.; Yang, X.; Yang, J.; Zhu, G.; Zheng, M.; Zhang, C. RNAi targeting urokinase-type plasminogen activator receptor inhibits metastasis and progression of oral squamous cell carcinoma in vivo (2009), Int. J. Cancer, 125, 453-462.
Organisms: Homo sapiens
Function: malfunction (urokinase-type plasminogen activator receptor, u-PAR, is overexpressed in many human malignant tumors including oral squamous cell carcinoma and plays an important role in a variety of cancer key cellular events as a versatile signaling orchestrator. MMP-9, MMP-2 and u-PA enzymatic activities are significantly reduced in u-PAR-specific siRNA cells. RNAi targeting u-PAR can effectively inhibit the metastasis and progression of oral squamous cell carcinoma in vivo)
Source tissue: oral squamous cell carcinoma cell
Cloning: uPA quantitative real-time RT-PCR expression analysis in oral squamous cell carcinoma, overview
Names used: uPA; Urokinase-type plasminogen activator

Villar, V.; Koci?, J.; Santibanez, J.F. Spred2 inhibits TGF-beta1-induced urokinase type plasminogen activator expression, cell motility and epithelial mesenchymal transition (2010), Int. J. Cancer, 127, 77-85.
Organisms: Homo sapiens
Expression: up-regulated (TGF-beta1 induces expression of urokinase type plasminogen activator, but the stimulation by TFG-beta1 is inhibited by Spred2)
Names used: uPA; urokinase type plasminogen activator; Urokinase-type plasminogen activator

Dmello, V.; Singh, S.; Wu, Y.; Birge, R.B. The urokinase plasminogen activator receptor promotes efferocytosis of apoptotic cells (2009), J. Biol. Chem., 284, 17030-17038.
Organisms: Homo sapiens
Inhibitors (-): type-1 plasminogen activator inhibitors (primary endogenous inhibitors)
Function: malfunction (upregulation of the uPA system is correlated with malignancy of various carcinomas); physiological function (uPA binds to the urokinase receptor, uPAR, expressed on the surface of many cell types, that coordinates plasmin-mediated cell surface proteolysis for matrix remodeling and promotes cell adhesion by acting as a binding protein for vitronectin. Role of uPAR in the phagocytosis of apoptotic cells, a process termed efferocytosis, overview)
Names used: Urokinase plasminogen activator

Cheng, X.; Shen, Z.; Yin, L.; Lu, S.H.; Cui, Y. ECRG2 regulates cell migration/invasion through urokinase-type plasmin activator receptor (uPAR)/beta1 integrin pathway (2009), J. Biol. Chem., 284, 30897-30906.
Organisms: Homo sapiens
Natural substrates and products: urokinase-type plasmin activator, uPA, binding to uPA receptor, uPAR, induces migration/invasion through multiple interactors including integrins, overview. ECRG2 binds specifically to the kringle domain of uPA, and forms a complex with uPA-uPAR, the trinary complex modifies the dynamical association of uPAR with beta1 integrins. Identification of ECRG2-binding sequence in uPA, overview. Complex disruption inhibits the Src/mitogen-activated protein kinase pathway, resulting in suppression of cell migration/invasion
Function: physiological function (the uPA-uPA receptor, uPAR, system plays a critical role in the regulation of cancer cell migration, extracellular matrix invasion, and metastasis. uPA binds with high affinity to a cell surface uPAR, that is a heavily glycosylated glycosylphosphatidylinositol-anchored protein formed by three cysteine-rich LY6-like extracellular domains. uPA-uPAR promotes extracellular proteolysis by regulating plasminogen activation, uPA-uPAR regulates cell-extracellular matrix interactions as an adhesion receptor for vitronectin and through its capacity to modulate integrin function, and uPA-uPAR regulates cell migration as a signal transduction molecule and by its intrinsic chemotactic activity. Src/MAP kinase, but not FAK and PI3K, is involved in ECRG2-regulated, uPA-dependent cell migration/invasion)
Localisation: cell surface
Source tissue: HT-1080 cell (a fibrosarcoma cell line); MCF-7 cell; MDA-MB-231 cell
Names used: uPA; urokinase-type plasmin activator

Nieves, E.C.; Manchanda, N. A cleavage-resistant urokinase plasminogen activator receptor exhibits dysregulated cell-surface clearance (2010), J. Biol. Chem., 285, 12595-12603.
Organisms: Homo sapiens
Natural substrates and products: plasminogen + H2O -> plasmin + ? (u-PA forms a complex with its receptor u-PAR in plasminogen ativation); urokinase plasminogen activator receptor + H2O -> ? (receptor cleavage by u-PA, u-PAR is susceptible to proteolysis by its cognate ligand and several other proteases, biological significance, overview)
Substrates and products: plasminogen + H2O -> plasmin + ?; urokinase plasminogen activator receptor + H2O -> ? (receptor cleavage by u-PA, u-PAR is susceptible to proteolysis by its cognate ligand and several other proteases)
Activators (+): u-PAR in binding to u-PA initiates plasminogen activation. A cleavage-resistant u-PAR, cr-u-PAR, exhibits accelerated internalization and resurfacing due to direct association with the endocytic receptor alpha2-macroglobulin receptor/low density lipoprotein receptor-related protein in the absence of the enzyme inhibitor complex of active u-PA and plasminogen activator inhibitor-1
Inhibitors (-): PAI-1
Function: physiological function (urokinase plasminogen activator receptor, u-PAR, binds u-PA and participates in plasminogen activation in addition to modulating several cellular processes such as adhesion, proliferation, and migration)
Localisation: cell surface
Source tissue: carcinoma cell; U-937 cell (lymphoma cells)
Post-translational modification: proteolytic modification (single-chain uPA is cleaved to the activated two-chain form)
Names used: u-PA; Urokinase plasminogen activator

Nagase, K.; Kobayashi, H.; Yoshikawa, E.; Kurita, N. Ab initio molecular orbital calculations on specific interactions between urokinase-type plasminogen activator and its receptor (2009), J. Mol. Graph. Model., 28, 46-53.
Organisms: Homo sapiens
Natural substrates and products: uPA forms a complex with its cogante receptor uPAR, specific interctions, analysis, overview
Function: malfunction (binding of urokinase-type plasminogen activator, uPA, to the uPA receptor, uPAR, existing on the surface of cancer cell is considered to be a trigger for cancer invasions)
Localisation: cell surface
Source tissue: carcinoma cell
Subunits: structure of uPA and uPAR complex in water and specific interactions between uPA and uPAR, analysis by classical molecular mechanics simulations and ab initio molecular orbital calculations based on fragment molecular orbital method, overview. 20-26 amino acid residues of uPA are important for the binding between uPA and uPAR, and electrostatic interactions largely contribute to the binding, overview
Application: drug development (complex formation of uPA and uPAR is a target for development of therapeutics)
Names used: uPA; Urokinase-type plasminogen activator

Humphries, J.; Gossage, J.A.; Modarai, B.; Burnand, K.G.; Sisson, T.H.; Murdoch, C.; Smith, A. Monocyte urokinase-type plasminogen activator up-regulation reduces thrombus size in a model of venous thrombosis (2009), J. Vasc. Surg., 50, 1127-1134.
Organisms: Homo sapiens
Source tissue: macrophage (blood monocyte-derived); monocyte
Variants: transduction of blood monocyte-derived macrophages with uPA-containing adenovirus leads to uPA overexpression. Uptake of the cells into an induced thrombus in mouse leads to increased migration rate of the macrophages and MM6 cells in the thombus, overview. Systemic administration of uPA up-regulated human blood monocyte-derived macrophages reduces thrombus size in an experimental model of venous thrombosis. Adenovirus-uPA transduction increases blood monocyte-derived macrophages fibrinolytic activity by 150fold, and uPAR and PAI-1 production by 1.6fold, it also induces cytokine expression, overview
Application: medicine (macrophages, recruited into venous thrombi, can be used to target uPA gene constructs to the thrombus after systemic administration)
Names used: uPA; urokinase-type plasminogen

Young, N.; Pearl, D.K.; Van Brocklyn, J.R. Sphingosine-1-phosphate regulates glioblastoma cell invasiveness through the urokinase plasminogen activator system and CCN1/Cyr61 (2009), Mol. Cancer Res., 7, 23-32.
Organisms: Homo sapiens
Natural substrates and products: plasminogen + H2O -> plasmin + ? (uPA needs to be activated)
Substrates and products: plasminogen + H2O -> plasmin + ?
Activators (+): uPA needs to be activated proteolytically. Sphingosine 1-phosphate receptor S1P1 overexpression in U-118 MG cells results in potent stimulation of uPA activity regardless of S1P treatment, expression of receptors S1P2 and S1P3 does not affect uPA activity
Function: malfunction (uPA stimulates glioblastoma multiforme cell invasiveness, in sphingosine-1-phosphate-induced invasion using a spheroid invasion assay); sphingosine kinase is necessary for basal activity of the uPA system and glioma cell invasion, while sphingosine 1-phosphate receptor signaling enhances invasion, partially through uPA and CCN1
Expression: down-regulated (inhibition of sphingosine kinase blocks basal expression of uPA and uPAR, as well as glioma cell invasion, however overexpression of sphingosine kinase does not augment sphingosine-1-phosphate receptor-mediated enhancement of uPA activity or invasion); up-regulated (sphingosine-1-phosphate, S1P, induces expression of uPA and of its receptor uPAr in gliobalstoma multiforme cells. S1P1 receptor overexpression leads to the most dramatic induction of the uPA system and of spheroid invasion, even in the absence of added S1P, while expression of receptors S1P2 and S1P3 does not affect uPA expression, overview)
Localisation: extracellular (uPA is secreted from glioblastoma cells as inactive pro-uPA and is converted to an active form at the cell surface where it binds to its receptor uPAR)
Source tissue: glioblastoma cell; U-118 MG cell
Names used: uPA; Urokinase plasminogen activator

Obermajer, N.; Doljak, B.; Kos, J. Cytokeratin 8 ectoplasmic domain binds urokinase-type plasminogen activator to breast tumor cells and modulates their adhesion, growth and invasiveness (2009), Mol. Cancer, 8, 88.
Organisms: Homo sapiens
Natural substrates and products: plasminogen + H2O -> plasmin + ? (activation)
Activators (+): cytokeratin 8 ectoplasmic domain binding by a specific monoclonal antibody inhibits activation of plasminogen, the synthetic dodecapeptide corresponding to the epitope sequence, VKIALEVEIATY, binds uPA. The antibody increases adhesion of breast tumor cells to fibronectin
Localisation: cytokeratin 8 ectoplasmic domain colocalizes with uPA and actin, and binds plasminogen in MCF-10A neoT cells, overview
Source tissue: breast cancer cell; MCF-10A neoT cell
Names used: uPA; Urokinase-type plasminogen activator

Shin, S.M.; Cho, K.S.; Choi, M.S.; Lee, S.H.; Han, S.H.; Kang, Y.S.; Kim, H.J.; Cheong, J.H.; Shin, C.Y.; Ko, K.H. Urokinase-type plasminogen activator induces BV-2 microglial cell migration through activation of matrix metalloproteinase-9 (2010), Neurochem. Res., 35, 976-985.
Organisms: Mus musculus
Natural substrates and products: plasminogen + H2O -> plasmin + ?
Function: the expression and release of uPA is under active regulation in BV2 microglial cells; physiological function (urokinase-type plasminogen activator induces BV-2 microglial cell migration through activation of matrix metalloproteinase-9)
Expression: up-regulated (uPA is induced by ATP in microglia. The expression and release of uPA is under active regulation in BV2 microglial cells)
Source tissue: brain; BV-2 cell (a murine microglial cell line); microglia
Subunits: x * 52000, SDS-PAGE
Molecular weight: 52000 Da (x * 52000, SDS-PAGE)
pH optimum: 7.6 (assay at)
Temperature optimum: 37 °C (assay at)
Names used: uPA; Urokinase-type plasminogen activator

Iyer, A.M.; Zurolo, E.; Boer, K.; Baayen, J.C.; Giangaspero, F.; Arcella, A.; Di Gennaro, G.C.; Esposito, V.; Spliet, W.G.; van Rijen, P.C.; Troost, D.; Gorter, J.A.; Aronica, E. Tissue plasminogen activator and urokinase plasminogen activator in human epileptogenic pathologies (2010), Neuroscience, 167, 929-945.
Organisms: Homo sapiens
Inhibitors (-): plasminogen activator inhibitor type-1 (i.e. PAI-1, an endogenous inhibitor protein)
Function: malfunction (uPA overexpression in brain cortex and hippocampus is involved in epileptic pathology); physiological function (uPA elicits various cellular responses, involving the activation of distinct signaling pathways)
Source tissue: brain; brain cortex; ganglioma cell; glial cell; glioma cell; hippocampus; increased uPA expression in several epileptogenic pathologies, including hippocampal sclerosis, and in developmental glioneuronal lesions, such as focal cortical dysplasia, cortical tubers in patients with the tuberous sclerosis complex and in gangliogliomas, immunohistochemic analysis, overview; neuronal cell
Names used: uPA; Urokinase plasminogen activator